L-histidine biosynthesis in Caldivirga maquilingensis (strain ATCC 700844 / DSM 13496 / JCM 10307 / IC-167)

Class: Amino-acid biosynthesis

Sub-pathway: L-histidine from 5-phospho-alpha-D-ribose 1-diphosphate
Step 6 of 9: Imidazoleglycerol-phosphate dehydratase, gene hisB (Cmaq_1402), UniProt A8M909, EC 4.2.1.19
  D-erythro-1-(imidazol-4-yl)glycerol 3-phosphate = 3-(imidazol-4-yl)-2-oxopropyl phosphate + H2O [RHEA:11040]
  Location: Cytoplasm
  Evidence for the pathway: by sequence model
